Source: MiMeDB, the Microbial Metabolites Database

## Reactions (main precursor => main product)
Uridine triphosphate => Uridine 5'-monophosphate; enzyme: Inosine triphosphate pyrophosphatase; found in 29 microbes, among them Scheffersomyces stipitis, Pyricularia oryzae, Coprinopsis cinerea, Podospora anserina, Histoplasma capsulatum, Candida albicans, Fusarium vanettenii, Aspergillus nidulans, Tuber melanosporum, Encephalitozoon intestinalis, Puccinia graminis, Colletotrichum graminicola, Batrachochytrium dendrobatidis, Saccharomyces cerevisiae, Parastagonospora nodorum, Neurospora crassa, Chaetomium globosum, Aspergillus oryzae, Ustilago maydis, Aspergillus fumigatus, Cryptococcus neoformans, Debaryomyces hansenii, Yarrowia lipolytica, Kluyveromyces lactis, Candida glabrata, Eremothecium gossypii, Encephalitozoon cuniculi, Schizosaccharomyces pombe; source RHEA
Adenosine triphosphate => Adenosine monophosphate; enzyme: Inosine triphosphate pyrophosphatase; found in 29 microbes, among them Scheffersomyces stipitis, Pyricularia oryzae, Coprinopsis cinerea, Podospora anserina, Histoplasma capsulatum, Candida albicans, Fusarium vanettenii, Aspergillus nidulans, Tuber melanosporum, Encephalitozoon intestinalis, Puccinia graminis, Colletotrichum graminicola, Batrachochytrium dendrobatidis, Saccharomyces cerevisiae, Parastagonospora nodorum, Neurospora crassa, Chaetomium globosum, Aspergillus oryzae, Ustilago maydis, Aspergillus fumigatus, Cryptococcus neoformans, Debaryomyces hansenii, Yarrowia lipolytica, Kluyveromyces lactis, Candida glabrata, Eremothecium gossypii, Encephalitozoon cuniculi, Schizosaccharomyces pombe; source RHEA
Guanosine triphosphate => Guanosine monophosphate; enzyme: Inosine triphosphate pyrophosphatase; found in 29 microbes, among them Scheffersomyces stipitis, Pyricularia oryzae, Coprinopsis cinerea, Podospora anserina, Histoplasma capsulatum, Candida albicans, Fusarium vanettenii, Aspergillus nidulans, Tuber melanosporum, Encephalitozoon intestinalis, Puccinia graminis, Colletotrichum graminicola, Batrachochytrium dendrobatidis, Saccharomyces cerevisiae, Parastagonospora nodorum, Neurospora crassa, Chaetomium globosum, Aspergillus oryzae, Ustilago maydis, Aspergillus fumigatus, Cryptococcus neoformans, Debaryomyces hansenii, Yarrowia lipolytica, Kluyveromyces lactis, Candida glabrata, Eremothecium gossypii, Encephalitozoon cuniculi, Schizosaccharomyces pombe; source RHEA
Deoxyuridine triphosphate => 2'-Deoxyuridine 5'-phosphate; enzyme: Inosine triphosphate pyrophosphatase; found in 29 microbes, among them Scheffersomyces stipitis, Pyricularia oryzae, Coprinopsis cinerea, Podospora anserina, Histoplasma capsulatum, Candida albicans, Fusarium vanettenii, Aspergillus nidulans, Tuber melanosporum, Encephalitozoon intestinalis, Puccinia graminis, Colletotrichum graminicola, Batrachochytrium dendrobatidis, Saccharomyces cerevisiae, Parastagonospora nodorum, Neurospora crassa, Chaetomium globosum, Aspergillus oryzae, Ustilago maydis, Aspergillus fumigatus, Cryptococcus neoformans, Debaryomyces hansenii, Yarrowia lipolytica, Kluyveromyces lactis, Candida glabrata, Eremothecium gossypii, Encephalitozoon cuniculi, Schizosaccharomyces pombe; source RHEA
Deoxycytidine 5'-triphosphate => 2'-Deoxycytidine 5'-phosphate; enzyme: Inosine triphosphate pyrophosphatase; found in 29 microbes; source RHEA
Deoxyadenosine triphosphate => Deoxyadenosine monophosphate; enzyme: Inosine triphosphate pyrophosphatase; found in 29 microbes, among them Scheffersomyces stipitis, Pyricularia oryzae, Coprinopsis cinerea, Podospora anserina, Histoplasma capsulatum, Candida albicans, Fusarium vanettenii, Aspergillus nidulans, Tuber melanosporum, Encephalitozoon intestinalis, Puccinia graminis, Colletotrichum graminicola, Batrachochytrium dendrobatidis, Saccharomyces cerevisiae, Parastagonospora nodorum, Neurospora crassa, Chaetomium globosum, Aspergillus oryzae, Ustilago maydis, Aspergillus fumigatus, Cryptococcus neoformans, Debaryomyces hansenii, Yarrowia lipolytica, Kluyveromyces lactis, Candida glabrata, Eremothecium gossypii, Encephalitozoon cuniculi, Schizosaccharomyces pombe; source RHEA
2'-Deoxyguanosine 5'-triphosphate => 2'-Deoxyguanosine 5'-monophosphate; enzyme: Inosine triphosphate pyrophosphatase; found in 29 microbes, among them Scheffersomyces stipitis, Pyricularia oryzae, Coprinopsis cinerea, Podospora anserina, Histoplasma capsulatum, Candida albicans, Fusarium vanettenii, Aspergillus nidulans, Tuber melanosporum, Encephalitozoon intestinalis, Puccinia graminis, Colletotrichum graminicola, Batrachochytrium dendrobatidis, Saccharomyces cerevisiae, Parastagonospora nodorum, Neurospora crassa, Chaetomium globosum, Aspergillus oryzae, Ustilago maydis, Aspergillus fumigatus, Cryptococcus neoformans, Debaryomyces hansenii, Yarrowia lipolytica, Kluyveromyces lactis, Candida glabrata, Eremothecium gossypii, Encephalitozoon cuniculi, Schizosaccharomyces pombe; source RHEA

Reaction type: Purine metabolism and pyrimidine metabolism